2,4-Dinitrotoluene + 3 NADPH + 3 H+ <=> 2-Amino-4-nitrotoluene + 3 NADP+ + 2 H2O
KEGG reaction R09241

Equation
2,4-Dinitrotoluene + 3 NADPH + 3 H+ <=> 2-Amino-4-nitrotoluene + 3 NADP+ + 2 H2O

Compounds
* H2O (C00001, H2O)
* NADPH (C00005, C21H30N7O17P3)
* NADP+ (C00006, C21H29N7O17P3)
* H+ (C00080, H)
* 2,4-Dinitrotoluene (C11006, C7H6N2O4)
* 2-Amino-4-nitrotoluene (C16398, C7H8N2O2)

Substrate-product pairs
* NADPH / NADP+ (RC00001)
* 2,4-Dinitrotoluene / 2-Amino-4-nitrotoluene (RC01333)

Pathways
* Nitrotoluene degradation (map00633)
* Microbial metabolism in diverse environments (map01120)

Enzymes
* (EC 1.7.1.-)

Comment
* NADPH nitroreductase
